Interaction networks of significantly regulated genes from interconnected neurons 7 days post-infarct
Gene expression changes of interconnected spared cortical neurons 7 days after ischemic infarct of the primary motor cortex in the rat. Edward T. R. Urban, et al. Mol Cell Biochem. ;369(0):267-286. PMC3694431, F5

Interaction networks of significantly regulated genes from interconnected neurons 7 days post-infarct. a–c Significantly regulated genes (p <0.05 and above ≥1.3-fold change) were analyzed for interactions of their gene products using Fisher’s Exact test (IPA software) to determine the probability of the same interaction network occurring after choosing genes at random, interactions significant at p <0.05. d, e Show the reanalysis to detect interactions between genes in the “Axonal Guidance Signaling” pathway, which have ≥1.5-fold change and p value <0.05. a–e Upregulated (red) and down-regulated (green) genes interact directly (solid line) or indirectly (dotted line). Genes (p <0.05) not meeting the fold change cutoff (gray), and genes not present in the uploaded gene set (white) were only included in the interaction networks, if the gene was required as a necessary intermediary between two significant genes

Possible Homo sapiens genes, matched automatically to the figure's text: KDM6B, GREM1, INHBB, WDR20, NELL1, OMD, SOCS5, PDYN, BCAN, RGS5, CGA, KLK6, TIMP3, EZR, FBLN2, APOE, ACTR2, AIP, AQP4, SH3BP2, HLA-C, PXN, NEDD1, FLNC, PLIN2, TRIM54, ELAVL1, LMNA, FEN1, NEFM, SKP2, NEFL, SH3GLB1, RIN2, RRAS, KHDRBS2, RBM39, NME2, NEFH, EIF5B, GPAM, GNG11, SEMA4B, GNAI1, GIPC2, GIPC1, GNB2, HTT, GNAI3, GNB4, RGS19, GNAI2, GNB1, ATN1, EZH2, DLG4, NOTCH1, TP53, ZHX1, SP1, DLST, BMPR1A, VAMP2, BMPR1B, SMURF1
